THAA2, Acetyltransferase (MITE MITE0000132; uniprot D7MUV7, genpept EFH40094.1)

Previously referenced retired MIBiG ID BGC0002857.

Reaction 1: acetylation. O-acetylation as final step of the thalianin pathway in Arabidopsis thaliana ssp. lyrata
  CC(=O)O[C@@H](C(=O)/C=C(\C)CCC=C(C)C)[C@@H](C)[C@@]1(C)CCC2=C1[C@@H](O)C[C@H]1C(C)(C)[C@@H](O)CC[C@]21C => CC(=O)O[C@H]1CC[C@]2(C)C3=C([C@@H](O)C[C@H]2C1(C)C)[C@@](C)([C@H](C)[C@@H](OC(C)=O)C(=O)C=C(C)CCC=C(C)C)CC3 (Acetylates intermediate to final product thalianin)
  reaction SMARTS: [#6:1]-[#6:2](-[#8:4]\[#6@:5](-[#6@:17](-[#6@@:19]1(-[#6:24]2-[#6@:25](-[#6:27]/[#6@@:28]3-[#6@@:36](/[#6:37])(-[#6:23]=2-[#6:22]-[#6:21]-1)-[#6:35]-[#6:34]-[#6@:32](/[#8:33])-[#6:29]-3(-[#6:31])-[#6:30])/[#8:26])/[#6:20])\[#6:18])-[#6:6](-[#6:8]=[#6:9](-[#6:11]-[#6:12]-[#6:13]=[#6:14](-[#6:16])-[#6:15])-[#6:10])=[#8:7])=[#8:3]>>[#6]-[#6](-[#8:33]/[#6@@:32]1-[#6:29](-[#6:31])(-[#6:30])-[#6@:28]2-[#6@:36](-[#6:23]3-[#6:22]-[#6:21]-[#6@@:19](-[#6@@:17](-[#6@:5](-[#6:6](-[#6:8]=[#6:9](-[#6:11]-[#6:12]-[#6:13]=[#6:14](-[#6:15])-[#6:16])-[#6:10])=[#8:7])\[#8:4]-[#6:2](=[#8:3])-[#6:1])\[#6:18])(/[#6:20])-[#6:24]=3-[#6@:25](-[#6:27]/2)/[#8:26])(/[#6:37])-[#6:35]-[#6:34]-1)=[#8]
  evidence: Heterologous expression; doi:10.1038/s41467-020-19153-6

References: doi:10.1038/s41467-020-19153-6